Citrate metabolism in LAB
Citrate Uptake in Exchange with Intermediates in the Citrate Metabolic Pathway in Lactococcus lactis IL1403 . Agata M. Pudlik, et al. J Bacteriol. 2011 Feb;193(3):706-714. PMC3021216, FIG. 1

Citrate metabolism in LAB. (A) Citrate fermentation pathway yielding acetoin. Enzymes: CL, citrate lyase; OAD, oxaloacetate decarboxylase; ALS, α-acetolactate synthase; ALD, α-acetolactate decarboxylase. The stoichiometry of the reactions was not taken into account. (B) Kinetic modes of the citrate transporter CitP. Left, exchange (fast) of external citrate (cit2−) and internal l-lactate (lac−); right, unidirectional uptake (slow) of citrate (cit2−) in symport with a H+. (C) l-Lactate shuttle mechanism. l-Lactate added to the outside of the cells allows CitP to operate in the fast cit2−/lac− exchange mode by reentering the cell in the permeable protonated state. The net result is the uptake of cit2− and a H+.
